Pathway: glycerophospholipid metabolism
Organism: Thermoanaerobacter sp. (strain X514)

Class: Membrane lipid metabolism

Member: Glycerol-3-phosphate dehydrogenase [NAD(P)+], gene gpsA (Teth514_1981), UniProt B0K3E2, EC 1.1.1.94
  dihydroxyacetone phosphate + NADH + H(+) => sn-glycerol 3-phosphate + NAD(+) [RHEA:11092]
  dihydroxyacetone phosphate + NADPH + H(+) => sn-glycerol 3-phosphate + NADP(+) [RHEA:11096]
  Location: Cytoplasm
  Function: Catalyzes the reduction of the glycolytic intermediate dihydroxyacetone phosphate (DHAP) to sn-glycerol 3-phosphate (G3P), the key precursor for phospholipid synthesis.
  Evidence for the pathway: by sequence model
